MNXR157091: Antimonite exchange

Reaction: Antimonite (MNXM1094109) [side 1] = Antimonite (MNXM1094109) [side 2]
Mass and charge balanced. Transport between compartments.
Compounds:
- Antimonite (MNXM1094109; biggM:sbo3)

The same reaction in each source database:
- BiGG EX_sbo3_e (Antimonite exchange): Antimonite [model boundary] = Antimonite [extracellular]
- BiGG SBO3tex (Antimonite transport via diffusion extracellular to periplasm): Antimonite [periplasm] = Antimonite [extracellular]
